Regulon: cg3315 regulon
Species: Corynebacterium glutamicum ATCC 13032
Database: CoryneRegNet 7

Repressed targets (3):
Operon starting at cg3315
  - cg3315: site tttccgtag and tttccgttc and tttctgtcc, experimental, PMID 22261175
  - cg3316: experimental, PMID 22261175
- mez (cg3335): site tttttgttc and tttttgttg, experimental, PMID 22261175
